# histidine phosphotransferase ChpT
KEGG ortholog K13588
Symbol: chpT

Pathways:
- Two-component system (map02020)
- Cell cycle - Caulobacter (map04112)

Cross-references:
- COG: COG5385

References:
- Jenal U. The role of proteolysis in the Caulobacter crescentus cell cycle and development. Res Microbiol 160:687-95 (2009) PMID:19781638 [Caulobacter]
- Blair JA et al. Branched signal wiring of an essential bacterial cell-cycle phosphotransfer protein. Structure 21:1590-601 (2013) doi:10.1016/j.str.2013.06.024
